Cobinamide Salvage

ModelSEED biochemistry holds 22 reactions in this class.

Broader classes: Cobamide Biosynthesis; Vitamin Biosynthesis; Cofactor, Prosthetic Group, Electron Carrier, and Vitamin Biosynthesis

Narrower classes: Adenosylcobalamin Salvage from Cobinamide

Pathways whose reactions all fall in this class (7):
- adenosylcobalamin biosynthesis from adenosylcobinamide-GDP I (3 reactions)
- adenosylcobalamin salvage from cobalamin (6 reactions)
- adenosylcobinamide-GDP salvage from cobinamide I (5 reactions)
- adenosylcobinamideGDP salvage from cobinamide II (6 reactions)
- cobalamin salvage (eukaryotic) (9 reactions)
- superpathway of adenosylcobalamin salvage from cobinamide I (8 reactions)
- superpathway of adenosylcobalamin salvage from cobinamide II (9 reactions)